Regulated entity: TRIM63
Type: protein
Organism: Homo sapiens
Identifier: Q969Q1
Protein name: E3 ubiquitin-protein ligase TRIM63

Curated causal relations that act on it:
FOXO (protein family: FOXO6, FOXO3, FOXO4, FOXO1) increases the expression of TRIM63 by transcriptional regulation (indirect).
  Evidence (PMID 18612045; Mus musculus, C2C12 cell): Transcriptional reporter assays performed in both HepG2 and C2C12 cells demonstrate that the MuRF1 promoter is highly responsive to dexamethasone-activated glucocorticoid receptor (GR) and FoxO1 individually, while co-overexpression of GR and FoxO1 leads to a dramatic synergistic increase in reporter activity
  Evidence (PMID 21798082; Homo sapiens, muscle): Foxo factors are required for the transcriptional regulation of the ubiquitin ligases atrogin-1, also called muscle atrophy f-box (mafbx) and muscle ring finger 1 (murf1), leading to the ubiquitylation of myosin and other muscle proteins, and their degradation via the proteasome.

FOXO (protein family: FOXO6, FOXO3, FOXO4, FOXO1) up-regulates the activity of TRIM63 by transcriptional regulation (indirect).
  Evidence (PMC3619734; Mus musculus): Here, we show that in cultured myotubes undergoing atrophy, the activity of the PI3K/AKT pathway decreases, leading to activation of Foxo transcription factors and atrogin-1induction.

FOXO1 (Forkhead box protein O1) increases the expression of TRIM63 by transcriptional regulation (indirect).
  Evidence (PMID 21798082; Homo sapiens): Foxo factors are required for the transcriptional regulation of the ubiquitin ligases atrogin-1, also called muscle atrophy f-box (mafbx) and muscle ring finger 1 (murf1), leading to the ubiquitylation of myosin and other muscle proteins, and their degradation via the proteasome.
  Evidence (PMID 18612045; Mus musculus): Transcriptional reporter assays performed in both HepG2 and C2C12 cells demonstrate that the MuRF1 promoter is highly responsive to dexamethasone-activated glucocorticoid receptor (GR) and FoxO1 individually, while co-overexpression of GR and FoxO1 leads to a dramatic synergistic increase in reporter activity

FOXO3 (Forkhead box protein O3) increases the expression of TRIM63 by transcriptional regulation (indirect).
  Evidence (PMID 21798082; Homo sapiens, muscle): Foxo factors are required for the transcriptional regulation of the ubiquitin ligases atrogin-1, also called muscle atrophy f-box (mafbx) and muscle ring finger 1 (murf1), leading to the ubiquitylation of myosin and other muscle proteins, and their degradation via the proteasome.

FOXO4 (Forkhead box protein O4) increases the expression of TRIM63 by transcriptional regulation (indirect).
  Evidence (PMID 21798082; Homo sapiens, muscle): Foxo factors are required for the transcriptional regulation of the ubiquitin ligases atrogin-1, also called muscle atrophy f-box (mafbx) and muscle ring finger 1 (murf1), leading to the ubiquitylation of myosin and other muscle proteins, and their degradation via the proteasome.

FOXO6 (Forkhead box protein O6) increases the expression of TRIM63 by transcriptional regulation (indirect).
  Evidence (PMID 21798082; Homo sapiens, muscle): Foxo factors are required for the transcriptional regulation of the ubiquitin ligases atrogin-1, also called muscle atrophy f-box (mafbx) and muscle ring finger 1 (murf1), leading to the ubiquitylation of myosin and other muscle proteins, and their degradation via the proteasome.

NR3C1 (Glucocorticoid receptor) increases the expression of TRIM63 by transcriptional regulation (indirect).
  Evidence (PMID 18612045; Mus musculus): Consistent with these findings, DEX-induced upregulation of MuRF1 is significantly attenuated in mice expressing a homodimerization-deficient GR despite no effect on the degree of muscle loss in these mice vs. their wild-type counterparts. Finally, chromatin immunoprecipitation analysis reveals that both GR and FOXO1 bind to the endogenous MuRF1 promoter in C(2)C(12) myotubes, and IGF-I inhibition of DEX-induced MuRF1 expression correlates with the loss of FOXO1 binding.

UBE2N (Ubiquitin-conjugating enzyme E2 N) up-regulates the activity of TRIM63 by ubiquitination.
  Evidence (PMID 19240029; in vitro): We used MuRF1 as the E3 as it functions with all these E2s to ubiquitinate one of its typical substrates, troponin I Although UbcH1 and UbcH13/Uev1a support ubiquitination of troponin I by MuRF1, these E2s do not support ubiquitination of S5a, unlike Class I E2s.

Ub:E2 (complex: E2 conjugating enzyme, Ubiquitin) up-regulates the activity of TRIM63 by ubiquitination.
  Evidence (PMID 34199813; Homo sapiens): The ubiquitination process is mediated sequentially by three classes of enzymes consisting of a Ub-activating enzyme E1, a Ub-conjugating enzyme E2, and a Ub ligase E3. Ub is first activated by E1 in an adenosine 5′-triphosphate (ATP)-dependent manner t